# BAX-DNAJA1-HSPA1B complex

Organism: Mammalia
Source: CORUM
Cell line: COS-7 cells
Purification: coimmunoprecipitation
Reference: PMID 14752510

Experiments indicate that CHOP-induced apoptosis is mediated by translocation of Bax from the cytosol to the mitochondria, and HSP70/DNAJA1 or DNAJA2 chaperone pair prevents apoptosis by interacting with Bax and preventing translocation to the mitochondria.

Subunits (3):
- BAX: Uncharacterized protein
- DNAJA1: DnaJ homolog subfamily A member 1
- HSPA1B: Heat shock 70 kDa protein 1B

Functions: negative regulation of apoptotic process
